Data on one enzyme class from the literature (BRENDA) (part 3 of 3)
Reaction: beta-carotene + 2 reduced ferredoxin [iron-sulfur] cluster + H+ + O2 = beta-cryptoxanthin + 2 oxidized ferredoxin [iron-sulfur] cluster + H2O

Application:
- nutrition (engineering of Yarrowia lipolytica for de novo production of the food and feed additive astaxanthin by fermentation. The astaxanthin-producing Yarrowia lipolytica shows great promise for employment in biological astaxanthin production. The genes for beta-carotene biosynthesis: bi-functional phytoene synthase/lycopene cyclase (crtYB) and phytoene desaturase (crtI) from Xanthophyllomyces dendrorhousa are introduced. The activities of 3-hydroxy-3-methylglutaryl-coenzyme A reductase (HMG1) and geranylgeranyl diphosphate synthase (GGS1/crtE) in the best producing strain are optimized. Downregulation of the competing squalene synthase SQS1 increases the beta-carotene titer. Then a beta-carotene ketolase (crtW) from Paracoccus sp. N81106 and hydroxylase (crtZ) from Pantoea ananatis are introduced to convert beta-carotene into astaxanthin. The constructed strain accumulates 10.4 mg/l of astaxanthin but also accumulates astaxanthin biosynthesis intermediates, 5.7 mg/l canthaxanthin, and 35.3 mg/l echinenone. The copy numbers of crtZ and crtW are optimized to obtain 3.5 mg/g dry cell weight (54.6 mg/l) of astaxanthin in a microtiter plate cultivation); Pantoea ananatis [Kildegaard 2017]
- synthesis (synthesis of astaxanthin. Astaxanthin is a carotenoid of significant commercial value due to its superior antioxidant potential and wide applications in the aquaculture, food, cosmetic and pharmaceutical industries. The Brevundimonas sp. SD212 crtW and Pantoea ananatis crtZ genes are the best combination for astaxanthin production. After balancing the activities of beta-carotene ketolase and hydroxylase, an Escherichia coli ASTA-1 that carries neither a plasmid nor an antibiotic marker is constructed to produce astaxanthin as the predominant carotenoid (96.6%) with a specific content of 7.4 mg/g dry cell weight without an addition of inducer); Pantoea ananatis [Lu 2017]
- synthesis (the combination of the foreign bacterial enzyme CrtW and the endogenous carotenoid biosynthesis enzymes for synthesizing antheraxanthin in tobacco plants isable to produce the novel carotenoid 4-ketoantherazanthin); Brevundimonas sp. NBRC 101024 [Shindo 2008]

Enzyme: EC 1.14.15.24: beta-carotene 3-hydroxylase.
Names used:
- AtB1; Arabidopsis thaliana [Kim 2010]
- AtB2; Arabidopsis thaliana [Kim 2010]
- BCH; Oryza sativa, Diospyros kaki, Chlamydomonas reinhardtii [Du 2010, Zhao 2011, Simon 2016]
- BCH-type carotene hydroxylase; Chlamydomonas reinhardtii [Simon 2016]
- BCH1; Arabidopsis thaliana [Kim 2009]
- BCH2; Arabidopsis thaliana [Kim 2009]
- beta-carotene (beta,beta-carotene) 3-hydrocylase; Paracoccus sp., Brevundimonas sp. [Misawa 2011]
- beta-carotene 3,3'-hydroxylase; marine bacterium P99-3, Brevundimonas sp., Paracoccus sp., Pantoea ananatis [Choi 2006]
- beta-carotene 3-hydroxylase; Phaffia rhodozyma [Ojima 2006]
- beta-carotene hydroxylase; Pantoea ananatis, Gentiana lutea, Pantoea agglomerans, Arabidopsis thaliana, Oryza sativa, Citrus unshiu, Adonis aestivalis, Ipomoea batatas, Diospyros kaki, Alcaligenes sp. PC-1, Chlamydomonas reinhardtii, Haematococcus lacustris, Chromochloris zofingiensis, Lycium barbarum, Zea mays, Capsicum annuum [Kim 2003, Zhu 2003, Hundle 1993, Fiore 2006, Sun 1996, Deog 2008, Davison 2002, Rissler 2001, Kim 2010, Tian 2003, Du 2010, Kim 2001, Yu 2007, Fiore 2012, Kim 2012, Zhao 2011, Wang 2017, Lu 2017, Simon 2016, Chang 2015, Wu 2014, Zhao 2014, Zunjare 2017, Wu 2015, Kang 2017]
- beta-carotene hydroxylase; further papers [Kilcrease 2015]
- beta-carotene hydroxylase 2; Capsicum annuum [Borovsky 2013]
- beta-carotene oxygenase; Phaffia rhodozyma [Ojima 2006]
- beta-hydroxylase; Adonis aestivalis [Yu 2007]
- beta-hydroxylase (b1,b2); Arabidopsis thaliana [Tian 2004]
- beta-hydroxylases 1; Arabidopsis thaliana [Tian 2003]
- beta-hydroxylases 2; Arabidopsis thaliana [Tian 2003]
- beta-ring 3(3')-hydroxylase; Paracoccus sp., Brevundimonas sp. [Misawa 2011]
- betaOHase; Arabidopsis thaliana, Oryza sativa [Rissler 2001, Lv 2012]
- Bhy; Gentiana lutea [Zhu 2003]
- carotene beta hydroxylase 2; Solanum lycopersicum [D'Ambrosio 2011]
- carotene ring hydroxylase; Oryza sativa [Quinlan 2012]
- carotenoid (beta-ionone ring) 3,3'-hydroxylase; Agrobacterium aurantiacum [Fraser 1998]
- carotenoid 3,(3')-beta-ionone ring hydroxylase; Alcaligenes sp., Pantoea ananatis, Agrobacterium aurantiacum [Fraser 1997]
- carotenoid 3,3'-hydroxylase; Paracoccus sp., Brevundimonas sp. [Misawa 2011]
- carotenoid beta-ring hydroxylase; Arabidopsis thaliana, Oryza sativa [Inoue 2004, Lv 2012]
- carotenoid hydroxylase; Haematococcus lacustris [Linden 1999, Steinbrenner 2001]
- carotenoid hydroxylase 2; Capsicum annuum [Bouvier 1998]
- Chx; Pantoea ananatis, Citrus unshiu [Kim 2003, Kim 2001]
- CHX1; Pantoea ananatis [Kim 2003]
- CHX1 (isoform); Citrus unshiu [Kim 2001]
- CHX2 (isoform); Citrus unshiu [Kim 2001]
- Chy; Chlamydomonas reinhardtii [Simon 2016]
- CHY-beta; Ipomoea batatas [Kim 2012, Kang 2017]
- CHY1 (isoform); Arabidopsis thaliana [Fiore 2006]
- CHY1/2; Ipomoea batatas [Kim 2012]
- CHY2; Capsicum annuum [Borovsky 2013]
- CHY2 (isoform); Arabidopsis thaliana [Fiore 2006]
- Chyb; Arabidopsis thaliana, Chlamydomonas reinhardtii, Haematococcus lacustris, Chromochloris zofingiensis, Lycium barbarum [Deog 2008, Davison 2002, Chang 2015, Wu 2014, Zhao 2014, Wu 2015]
- CrtH1; Adonis aestivalis [Yu 2007]
- CrtR-B; Oryza sativa [Lv 2012]
- CrtR-b2; Solanum lycopersicum [D'Ambrosio 2011]
- crtRB1; Zea mays [Choudhary 2016, Zunjare 2017]
- crtS; Phaffia rhodozyma [Alvarez 2006, Martin 2008]
- CrtZ; marine bacterium P99-3, Brevundimonas sp., Paracoccus sp., Pantoea ananatis, Agrobacterium aurantiacum, Arabidopsis thaliana, Alcaligenes sp., Saccharolobus solfataricus, Haematococcus lacustris, Alcaligenes sp. PC-1, Fulvimarina pelagi, Brevundimonas vesicularis, Brevundimonas sp. NBRC 101024 [Choi 2006, Fraser 1998, Sun 1996, Fraser 1997, Scaife 2012, Misawa 2011, Zhou 2017, Wang 2017, Lu 2017, Henke 2016, Tao 2006, Kildegaard 2017, Shindo 2008]
- CrtZ-2; Capsicum annuum [Kilcrease 2015]
- CYP175A1; Thermus thermophilus [Blasco 2004, Momoi 2006]
- CYP97A; Oryza sativa [Quinlan 2012]
- CYP97a3; Arabidopsis thaliana [Kim 2009, Inoue 2004, Fiore 2012]
- CYP97a3 (isoform); Arabidopsis thaliana [Fiore 2006]
- CYP97A4; Oryza sativa [Lv 2012]
- CYP97C1; Arabidopsis thaliana [Kim 2010, Inoue 2004, Fiore 2012]
- DSM2; Oryza sativa [Du 2010]
- HYD; Oryza sativa [Quinlan 2012]
- L-carotene hydroxylase; Haematococcus lacustris [Linden 1999]
- LUT1; Arabidopsis thaliana [Fiore 2012]
- LUT5; Arabidopsis thaliana [Fiore 2012]

References:
[Kim 2003] Kim, I.J.; Ko, K.C.; Nam, T.S.; Kim, Y.W.; Chung, W.I.; Kim, C.S. Expression and activity of citrus phytoene synthase and beta-carotene hydroxylase in Escherichia coli (2003), J. Microbiol., 41, 212-218.
[Alvarez 2006] Alvarez, V.; Rodriguez-Saiz, M.; de la Fuente, J.L.; Gudina, E.J.; Godio, R.P.; Martin, J.F.; Barredo, J.L. The crtS gene of Xanthophyllomyces dendrorhous encodes a novel cytochrome-P450 hydroxylase involved in the conversion of beta-carotene into astaxanthin and other xanthophylls (2006), Fungal Genet. Biol., 43, 261-272.
[Blasco 2004] Blasco, F.; Kauffmann, I.; Schmid, R. CYP175A1 from Thermus thermophilus HB27, the first beta-carotene hydroxylase of the P450 superfamily (2004), Appl. Microbiol. Biotechnol., 64, 671-674.
[Choi 2006] Choi, S.; Matsuda, S.; Hoshino, T.; Peng, X.; Misawa, N. Characterization of bacterial beta-carotene 3,3’-hydroxylases, CrtZ, and P450 in astaxanthin biosynthetic pathway and adonirubin production by gene combination in Escherichia coli (2006), Appl. Microbiol. Biotechnol., 72, 1238-1246.
[Tian 2004] Tian, L.; DellaPenna, D. Progress in understanding the origin and functions of carotenoid hydroxylases in plants (2004), Arch. Biochem. Biophys., 430, 22-29.
[Momoi 2006] Momoi, K.; Hofmann, U.; Schmid, R.; Urlacher, V. Reconstitution of beta-carotene hydroxylase activity of thermostable CYP175A1 monooxygenase (2006), Biochem. Biophys. Res. Commun., 339, 331-336.
[Bouvier 1998] Bouvier, F.; Keller, Y.; DHarlingue, A.; Camara, B. Xanthophyll biosynthesis: Molecular and functional characterization of carotenoid hydroxylases from pepper fruits (Capsicum annuum L.) (1998), Biochim. Biophys. Acta, 1391, 320-328.
[Linden 1999] Linden, H. Carotenoid hydroxylase from Haematococcus pluvialis: cDNA sequence, regulation and functional complementation (1999), Biochim. Biophys. Acta, 1446, 203-212.
[Zhu 2003] Zhu, C.; Yamamura, S.; Nishihara, M.; Koiwa, H.; Sandmann, G. cDNAs for the synthesis of cyclic carotenoids in petals of Gentiana lutea and their regulation during flower development (2003), Biochim. Biophys. Acta, 1625, 305-308.
[Fraser 1998] Fraser, P.D.; Shimada, H.; Misawa, N. Enzymic confirmation of reactions involved in routes to astaxanthin formation, elucidated using a direct substrate in vitro assay (1998), Eur. J. Biochem., 252, 229-236.
[Hundle 1993] Hundle, B.; OBrien, D.; Beyer, P.; Kleining, H.; Hearst, J. In vitro expression and activity of lycopene cyclase and beta-carotene hydroxylase from Erwinia herbicola (1993), FEBS Lett., 315, 329-334.
[Fiore 2006] Fiore, A.; DallOsto, L.; Fraser, P.; Bassi, R.; Giuliano, G. Elucidation of the beta-carotene hydroxylation pathway in Arabidopsis thaliana (2006), FEBS Lett., 580, 4718-4722.
[Sun 1996] Sun, Z.; Gantt, E.; Cunningham, F.X. Cloning and functional analysis of the beta-carotene hydroxylase of Arabidopsis thaliana (1996), J. Biol. Chem., 271, 24349-24352.
[Fraser 1997] Fraser, P.D.; Miura, Y.; Misawa, N. In vitro characterization of astaxanthin biosynthetic enzymes (1997), J. Biol. Chem., 272, 6128-6135.
[Deog 2008] Deog, H.; Yu, J.; Choi, C.; Lee, H.; Park, J.; Dane, F.; Kang, K. Astaxanthin production in transgenic Arabidopsis with chyB gene encoding beta-carotene hydroxylase (2008), J. Plant Biol., 51, 58-63.
[Ojima 2006] Ojima, K.; Breitenbach, J.; Visser, H.; Setoguchi, Y.; Tabata, K.; Hoshino, T.; van den Berg, J.; Sandmann, G. Cloning of the astaxanthin synthase gene from Xanthophyllomyces dendrorhous (Phaffia rhodozyma) and its assignment as a beta-carotene 3-hydroxylase/4-ketolase (2006), Mol. Genet. Genomics, 275, 148-158.
[Davison 2002] Davison, P.; Hunter, C.; Horton, P. Overexpression of beta-carotene hydroxylase enhances stress tolerance in Arabidopsis (2002), Nature, 418, 203-206.
[Rissler 2001] Rissler, H.M.; Pogson, B.J. Antisense inhibition of the beta-carotene hydroxylase enzyme in Arabidopsis and the implications for carotenoid accumulation, photoprotection and antenna assembly (2001), Photosynth. Res., 67, 127-137.
[Kim 2010] Kim, J.; Cheng, K.; Craft, N.; Hamberger, B.; Douglas, C. Over-expression of Arabidopsis thaliana carotenoid hydroxylases individually and in combination with a beta-carotene ketolase provides insight into in vivo functions (2010), Phytochemistry, 71, 168-178.
[Kim 2009] Kim, J.; Smith, J.; Tian, L.; DellaPenna, D. The evolution and function of carotenoid hydroxylases in Arabidopsis (2009), Plant Cell Physiol., 50, 463-479.
[Tian 2003] Tian, L.; Magallanes-Lundback, M.; Musetti, V.; DellaPenna, D. Functional analysis of beta- and epsilon-ring carotenoid hydroxylases in Arabidopsis (2003), Plant Cell, 15, 1320-1332.
[Steinbrenner 2001] Steinbrenner, J.; Linden, H. Regulation of two carotenoid biosynthesis genes coding for phytoene synthase and carotenoid hydroxylase during stress-induced astaxanthin formation in the green alga Haematococcus pluvialis (2001), Plant Physiol., 125, 810-817.
[Du 2010] Du, H.; Wang, N.; Cui, F.; Li, X.; Xiao, J.; Xiong, L. Characterization of the beta-carotene hydroxylase gene DSM2 conferring drought and oxidative stress resistance by increasing xanthophylls and abscisic acid synthesis in rice (2010), Plant Physiol., 154, 1304-1318.
[Kim 2001] Kim, I.; Ko, K.; Kim, C.; Chung, W. Isolation and characterization of cDNAs encoding beta-carotene hydroxylase in Citrus (2001), Plant Sci., 161, 1005-1010.
[Yu 2007] Yu, B.; Lydiate, D.; Schäfer, U.; Hannoufa, A. Characterization of a beta-carotene hydroxylase of Adonis aestivalis and its expression in Arabidopsis thaliana (2007), Planta, 226, 181-192.
[D'Ambrosio 2011] D'Ambrosio, C.; Stigliani, A.; Giorio, G. Overexpression of CrtR-b2 (carotene beta hydroxylase 2) from S. lycopersicum L. differentially affects xanthophyll synthesis and accumulation in transgenic tomato plants (2011), Transgenic Res., 20, 47-60.
[Inoue 2004] Inoue, K. Carotenoid hydroxylation - P450 finally! (2004), Trends Plant Sci., 9, 515-517.
[Scaife 2012] Scaife, M.A.; Ma, C.A.; Ninlayarn, T.; Wright, P.C.; Armenta, R.E. Comparative analysis of ?-carotene hydroxylase genes for astaxanthin biosynthesis (2012), J. Nat. Prod., 75, 1117-1124.
[Fiore 2012] Fiore, A.; DallOsto, L.; Cazzaniga, S.; Diretto, G.; Giuliano, G.; Bassi, R. A quadruple mutant of Arabidopsis reveals a beta-carotene hydroxylation activity for LUT1/CYP97C1 and a regulatory role of xanthophylls on determination of the PSI/PSII ratio (2012), BMC Plant Biol., 12, 50.
[Misawa 2011] Misawa, N. Carotenoid beta-ring hydroxylase and ketolase from marine bacteria-promiscuous enzymes for synthesizing functional xanthophylls (2011), Mar. Drugs, 9, 757-771.
[Kim 2012] Kim, S.H.; Ahn, Y.O.; Ahn, M.J.; Lee, H.S.; Kwak, S.S. Down-regulation of beta-carotene hydroxylase increases beta-carotene and total carotenoids enhancing salt stress tolerance in transgenic cultured cells of sweetpotato (2012), Phytochemistry, 74, 69-78.
[Lv 2012] Lv, M.Z.; Chao, D.Y.; Shan, J.X.; Zhu, M.Z.; Shi, M.; Gao, J.P.; Lin, H.X. Rice carotenoid beta-ring hydroxylase CYP97A4 is involved in lutein biosynthesis (2012), Plant Cell Physiol., 53, 987-1002.
[Zhao 2011] Zhao, D.; Zhou, C.; Sheng, Y.; Liang, G.; Tao, J. Molecular cloning and expression of phytoene synthase, lycopene beta-cyclase, and beta-carotene hydroxylase genes in persimmon (Diospyros kaki L.) fruits (2011), Plant Mol. Biol. Rep., 29, 345-351.
[Quinlan 2012] Quinlan, R.; Shumskaya, M.; Bradbury, L.; Beltran, J.; Ma, C.; Kennelly, E.; Wurtzel, E. Synergistic interactions between carotene ring hydroxylases drive lutein formation in plant carotenoid biosynthesis (2012), Plant Physiol., 160, 204-214.
[Borovsky 2013] Borovsky, Y.; Tadmor, Y.; Bar, E.; Meir, A.; Lewinsohn, E.; Paran, I. Induced mutation in beta-CAROTENE HYDROXYLASE results in accumulation of beta-carotene and conversion of red to orange color in pepper fruit (2013), Theor. Appl. Genet., 126, 557-565.
[Zhou 2017] Zhou, P.; Xie, W.; Li, A.; Wang, F.; Yao, Z.; Bian, Q.; Zhu, Y.; Yu, H.; Ye, L. Alleviation of metabolic bottleneck by combinatorial engineering enhanced astaxanthin synthesis in Saccharomyces cerevisiae (2017), Enzyme Microb. Technol., 100, 28-36 .
[Wang 2017] Wang, R.; Gu, X.; Yao, M.; Pan, C.; Liu, H.; Xiao, W.; Wang, Y.; Yuan, Y. Engineering of beta-carotene hydroxylase and ketolase for astaxanthin overproduction in Saccharomyces cerevisiae (2017), Front. Chem. Sci. Engin., 11, 89-99 .
[Lu 2017] Lu, Q.; Bu, Y.F.; Liu, J.Z. Metabolic engineering of Escherichia coli for producing astaxanthin as the predominant carotenoid (2017), Mar. Drugs, 15, E296 .
[Simon 2016] Simon, D.; Anila, N.; Gayathri, K.; Sarada, R. Heterologous expression of beta-carotene hydroxylase in Dunaliella salina by Agrobacterium-mediated genetic transformation (2016), Algal Res., 18, 257-265 .
[Chang 2015] Chang, J.; Thia, C.; Lin, H.; Liu, H.; Ho, F.; Wu, J.; Shih, M.; Li, W.; Huang, C. Integrating an algal beta-carotene hydroxylase gene into a designed carotenoid-biosynthesis pathway increases carotenoid production in yeast (2015), Biores. Technol., 184, 2-8 .
[Wu 2014] Wu, J.; Ji, J.; Wang, G.; Li, Z.; Diao, J.; Wu, G. Cloning and characterization of a novel beta-carotene hydroxylase gene from Lycium barbarum and its expression in Escherichia coli (2014), Biotechnol. Appl. Biochem., 61, 637-645 .
[Zhao 2014] Zhao, Q.; Wang, G.; Ji, J.; Jin, C.; Wu, W.; Zhao, J. Over-expression of Arabidopsis thaliana beta-carotene hydroxylase (chyB) gene enhances drought tolerance in transgenic tobacco (2014), J. Plant Biochem. Biotechnol., 23, 190-198 .
[Choudhary 2016] Choudhary, M.; Hossain, F.; Muthusamy, V.; Thirunavukkarasu, N.; Saha, S.; Pandey, N.; Jha, S.; Gupta, H. Microsatellite marker-based genetic diversity analyses of novel maize inbreds possessing rare allele of beta-carotene hydroxylase (crtRB1) for their utilization in beta-carotene enrichment (2016), J. Plant Biochem. Biotechnol., 25, 12-20 .
[Henke 2016] Henke, N.; Heider, S.; Peters-Wendisch, P.; Wendisch, V. Production of the marine carotenoid astaxanthin by metabolically engineered Corynebacterium glutamicum (2016), Mar. Drugs, 14, 124 .
[Zunjare 2017] Zunjare, R.; Hossain, F.; Muthusamy, V.; Baveja, A.; Chauhan, H.; Thirunavukkarasu, N.; Saha, S.; Gupta, H. Influence of rare alleles of beta-carotene hydroxylase and lycopene epsilon cyclase genes on accumulation of provitamin A carotenoids in maize kernels (2017), Plant Breed., 136, 872-880 .
[Wu 2015] Wu, J.; Ji, J.; Wang, G.; Wu, G.; Diao, J.; Li, Z.; Chen, X.; Chen, Y.; Luo, L. Ectopic expression of the Lycium barbarum beta-carotene hydroxylase gene (chyb) enhances drought and salt stress resistance by increasing xanthophyll cycle pool in tobacco (2015), Plant Cell, 121, 559-569 .
[Kang 2017] Kang, L.; Ji, C.Y.; Kim, S.H.; Ke, Q.; Park, S.C.; Kim, H.S.; Lee, H.U.; Lee, J.S.; Park, W.S.; Ahn, M.J.; Lee, H.S.; Deng, X.; Kwak, S.S. Suppression of the beta-carotene hydroxylase gene increases beta-carotene content and tolerance to abiotic stress in transgenic sweetpotato plants (2017), Plant Physiol. Biochem., 117, 24-33 .
[Kilcrease 2015] Kilcrease, J.; Rodriguez-Uribe, L.; Richins, R.; Arcos, J.; Victorino, J.; O'Connell, M. Correlations of carotenoid content and transcript abundances for fibrillin and carotenogenic enzymes in Capsicum annum fruit pericarp (2015), Plant Sci., 232, 57-66 .
[Tao 2006] Tao, L.; Rouviere, P.E.; Cheng, Q. A carotenoid synthesis gene cluster from a non-marine Brevundimonas that synthesizes hydroxylated astaxanthin (2006), Gene, 379, 101-108 .
[Martin 2008] Martin, J.F.; Gudina, E.; Barredo, J.L. Conversion of beta-carotene into astaxanthin Two separate enzymes or a bifunctional hydroxylase-ketolase protein? (2008), Microb. Cell Fact., 7, 3 .
[Kildegaard 2017] Kildegaard, K.R.; Adiego-Perez, B.; Domenech Belda, D.; Khangura, J.K.; Holkenbrink, C.; Borodina, I. Engineering of Yarrowia lipolytica for production of astaxanthin (2017), Synth. Syst. Biotechnol., 2, 287-294 .
[Shindo 2008] Shindo, K.; Hasunuma, T.; Asagi, E.; Sano, A.; Hotta, E.; Minemura, N.; Miyake, C.; Maoka, T.; Misawa, N. 4-Ketoantheraxanthin, a novel carotenoid produced by the combination of the bacterial enzyme beta-carotene ketolase CrtW and endogenous carotenoid biosynthetic enzymes in higher plants (2008), Tetrahedron Lett., 49, 3294-3296 .